A human signalling or metabolic network element (an asterisk marks a variant)

## Definition
Glutamine -- GLS -> Glutamate(cyto) -- GAD -> GABA(cyto) -- VGAT -> GABA(vesicular)

## Steps
1) Glutamine (L-Glutamine) is converted or moved to Glutamate(cyto) (L-Glutamate) by GLS (GLS, GLS2).
2) Glutamate(cyto) is converted or moved to GABA(cyto) (4-Aminobutanoate) by GAD (GAD1, GAD2).
3) GABA(cyto) is converted or moved to GABA(vesicular) (4-Aminobutanoate) by VGAT (SLC32A1).

## Metabolites
* L-Glutamine (C00064)
* L-Glutamate (C00025)
* 4-Aminobutanoate (C00334)

## Genes
* GLS; glutaminase (GeneID 2744)
* GLS2; glutaminase 2 (GeneID 27165)
* GAD1; glutamate decarboxylase 1 (GeneID 2571)
* GAD2; glutamate decarboxylase 2 (GeneID 2572)
* SLC32A1; solute carrier family 32 member 1 (GeneID 140679)

The network described above: Glutamine metabolism and transport in neuron
KEGG network element N01893, Homo sapiens
Type: Reference

## Network maps
* Neuroactive ligand signaling (nt06544)

## Pathways
* GABAergic synapse (hsa04727)

## References
* Bak LK et al. The glutamate/GABA-glutamine cycle: aspects of transport, neurotransmitter homeostasis and ammonia transfer. J Neurochem 98:641-53 (2006) doi:10.1111/j.1471-4159.2006.03913.x
* Didiasova M et al. Succinic Semialdehyde Dehydrogenase Deficiency: An Update. Cells 9:cells9020477 (2020) doi:10.3390/cells9020477
* Brambilla P et al. GABAergic dysfunction in mood disorders. Mol Psychiatry 8:721-37, 715 (2003) doi:10.1038/sj.mp.4001362
